Type: protein
Organism: Homo sapiens

Curated causal relations that act on it:
- RSPO2 (R-spondin-2) up-regulates [this protein] by binding.
  Evidence (PMID 21693646; Homo sapiens; Furin domain): Here we demonstrate that lgr4 and [this protein] bind the r-spondins with high affinity and mediate the potentiation of wnt/betBeta-catenin signaling by enhancing wnt-induced lrp6 phosphorylation
- RSPO3 (R-spondin-3) up-regulates [this protein] by binding.
  Evidence (PMID 21693646; Homo sapiens): Here we demonstrate that lgr4 and [this protein] bind the r-spondins with high affinity and mediate the potentiation of wnt/betBeta-catenin signaling by enhancing wnt-induced lrp6 phosphorylation

Regulated entity: LGR5
Identifier: O75473
Protein name: Leucine-rich repeat-containing G protein-coupled receptor 5